L-histidine biosynthesis in Streptomyces coelicolor (strain ATCC BAA-471 / A3(2) / M145)

Class: Amino-acid biosynthesis

Sub-pathway: L-histidine from 5-phospho-alpha-D-ribose 1-diphosphate
Step 1 of 9: ATP phosphoribosyltransferase, gene hisG (SCO1438), UniProt Q8CK28, EC 2.4.2.17
  1-(5-phospho-beta-D-ribosyl)-ATP + diphosphate = 5-phospho-alpha-D-ribose 1-diphosphate + ATP [RHEA:18473]
  Cofactors: Mg(2+)
  Regulation: Feedback inhibited by histidine.
  Location: Cytoplasm
  Function: Catalyzes the condensation of ATP and 5-phosphoribose 1-diphosphate to form N'-(5'-phosphoribosyl)-ATP (PR-ATP). Has a crucial role in the pathway because the rate of histidine biosynthesis seems to be controlled primarily by regulation of HisG enzymatic activity.
  Evidence for the pathway: by sequence model
Step 2 of 9: Phosphoribosyl-ATP pyrophosphatase, gene hisE (SCO1439), UniProt Q9EWK0, EC 3.6.1.31
  1-(5-phospho-beta-D-ribosyl)-ATP + H2O = 1-(5-phospho-beta-D-ribosyl)-5'-AMP + diphosphate + H(+) [RHEA:22828]
  Location: Cytoplasm
Step 3 of 9: Phosphoribosyl-AMP cyclohydrolase, gene hisI (SCO2044), UniProt Q9S2U1, EC 3.5.4.19
  1-(5-phospho-beta-D-ribosyl)-5'-AMP + H2O = 1-(5-phospho-beta-D-ribosyl)-5-[(5-phospho-beta-D-ribosylamino)methylideneamino]imidazole-4-carboxamide [RHEA:20049]
  Cofactors: Mg(2+), Zn(2+)
  Location: Cytoplasm
  Evidence for the pathway: by sequence model
Step 4 of 9: Phosphoribosyl isomerase A, gene priA (SCO2050), UniProt P16250, EC 5.3.1.16, 5.3.1.24
  1-(5-phospho-beta-D-ribosyl)-5-[(5-phospho-beta-D-ribosylamino)methylideneamino]imidazole-4-carboxamide = 5-[(5-phospho-1-deoxy-D-ribulos-1-ylimino)methylamino]-1-(5-phospho-beta-D-ribosyl)imidazole-4-carboxamide [RHEA:15469] PMID:15654319
  N-(5-phospho-beta-D-ribosyl)anthranilate = 1-(2-carboxyphenylamino)-1-deoxy-D-ribulose 5-phosphate [RHEA:21540] PMID:15654319
  Location: Cytoplasm
Step 5 of 9: Imidazole glycerol phosphate synthase subunit HisF, gene hisF (SCO2048), UniProt Q9S2T7, EC 4.3.2.10
  5-[(5-phospho-1-deoxy-D-ribulos-1-ylimino)methylamino]-1-(5-phospho-beta-D-ribosyl)imidazole-4-carboxamide + L-glutamine = D-erythro-1-(imidazol-4-yl)glycerol 3-phosphate + 5-amino-1-(5-phospho-beta-D-ribosyl)imidazole-4-carboxamide + L-glutamate + H(+) [RHEA:24793]
  Location: Cytoplasm
  Function: IGPS catalyzes the conversion of PRFAR and glutamine to IGP, AICAR and glutamate. The HisF subunit catalyzes the cyclization activity that produces IGP and AICAR from PRFAR using the ammonia provided by the HisH subunit (By similarity).
Step 5 of 9: Imidazole glycerol phosphate synthase subunit HisH, gene hisH (SCO2051), UniProt P16249, EC 4.3.2.10, 3.5.1.2
  5-[(5-phospho-1-deoxy-D-ribulos-1-ylimino)methylamino]-1-(5-phospho-beta-D-ribosyl)imidazole-4-carboxamide + L-glutamine = D-erythro-1-(imidazol-4-yl)glycerol 3-phosphate + 5-amino-1-(5-phospho-beta-D-ribosyl)imidazole-4-carboxamide + L-glutamate + H(+) [RHEA:24793]
  L-glutamine + H2O = L-glutamate + NH4(+) [RHEA:15889]
  Location: Cytoplasm
  Function: IGPS catalyzes the conversion of PRFAR and glutamine to IGP, AICAR and glutamate. The HisH subunit catalyzes the hydrolysis of glutamine to glutamate and ammonia as part of the synthesis of IGP and AICAR. The resulting ammonia molecule is channeled to the active site of HisF (By similarity).
Step 6 of 9: Imidazoleglycerol-phosphate dehydratase, gene hisB (SCO2052), UniProt P16247, EC 4.2.1.19
  D-erythro-1-(imidazol-4-yl)glycerol 3-phosphate = 3-(imidazol-4-yl)-2-oxopropyl phosphate + H2O [RHEA:11040]
  Location: Cytoplasm
Step 7 of 9: Histidinol-phosphate aminotransferase, gene hisC (SCO2053), UniProt P16246, EC 2.6.1.9
  L-histidinol phosphate + 2-oxoglutarate = 3-(imidazol-4-yl)-2-oxopropyl phosphate + L-glutamate [RHEA:23744]
  Cofactors: pyridoxal 5'-phosphate
Step 8 of 9: Histidinol-phosphatase, gene hisN (SCO5208), UniProt Q9K4B1, EC 3.1.3.15
  L-histidinol phosphate + H2O = L-histidinol + phosphate [RHEA:14465] PMID:17851715
  Cofactors: Mg(2+)
  Function: Catalyzes the dephosphorylation of histidinol-phosphate to histidinol, the direct precursor of histidine.
  Evidence for the pathway: experimental (PMID:17851715)
Step 9 of 9: Histidinol dehydrogenase, gene hisD (SCO2054), UniProt P16245, EC 1.1.1.23
  L-histidinol + 2 NAD(+) + H2O = L-histidine + 2 NADH + 3 H(+) [RHEA:20641]
  Cofactors: Zn(2+)
  Function: Catalyzes the sequential NAD-dependent oxidations of L-histidinol to L-histidinaldehyde and then to L-histidine.
